transcription attenuation protein (tryptophan RNA-binding attenuator protein)
KEGG ortholog K06285
Symbol: mtrB

Functional classification
  KEGG Orthology (KO) > Brite Hierarchies > Protein families: genetic information processing > Transcription factors
  Transcription factors > Prokaryotic type > Other transcription factors > Others

Genes in model organisms
  Bacillus subtilis subsp. subtilis 168: mtrB

References
  Gollnick P et al. The mtr locus is a two-gene operon required for transcription attenuation in the trp operon of Bacillus subtilis. Proc Natl Acad Sci U S A 87:8726-30 (1990) PMID:2123343
  Babitzke P et al. The mtrAB operon of Bacillus subtilis encodes GTP cyclohydrolase I (MtrA), an enzyme involved in folic acid biosynthesis, and MtrB, a regulator of tryptophan biosynthesis. J Bacteriol 174:2059-64 (1992) PMID:1551827
